The Pyridine-2,6-Dicarboxamide (PDA) Unit in a Macrocycle (PDA-MC-ACh) Family (TC 1.D.209)

Transporter Classification Database family. Class 1: Channels/Pores; subclass 1.D: Non-Ribosomally Synthesized Channels.

The Pyridine-2,6-Dicarboxamide (PDA) Unit in a Macrocycle (PDA-MC-ACh) Family

Chen et al. 2018 designed a unimolecular anion channel by combining three known motifs in the arena of synthetic channels (see figure below) Pyridine-2,6-dicarboxamide (PDA) units, embedded in a macrocycle (Yamnitz et al. 2010), were attached to lipophilic rods (Sisson et al. 2006). The authors hypothesized that PDA rings on phenylene ethylene oligomers (OPE 53n) would stack on an edge of the rod and provide a pipeline for anion transport. OPE 533, estimated to be 3.3 nm long, was the top anion transporter (EC50 = 0.36 μM in EYPC LUVs); it is selective for Cl and functions via H+/Cl co-transport. The linear relationship between kobs for anion transport and concentration of OPE 533 suggested it functions as a unimolecular transporter (Davis et al. 2020). Voltage-clamp experiments were consistent with single channels, showing open lifetimes of seconds, and a large conductance of 0.6 nS was reported for OPE 533. Drawbacks associated with multi-step synthesis of OPE 53 may be outweighed by the pre-organisation of ion binding sites along a membrane-spanning rod.

OPE 53. Schematic showing how OPE 53 (n = 3) enables ion flow across a membrane. Copyright 2018, Royal Society of Chemistry.